Curated chemical-gene interactions, Comparative Toxicogenomics Database
Organism: organism not stated

The compound results in decreased activity of protein:
- CYP1A1, CYP1A2 (PMID 10828259)
- ABCG2 (PMID 18257033)
- AHR (PMID 15710172)
- CYP19A1 (PMID 20678559)

Interactions in context:
- the compound binds to and results in decreased activity of AHR protein (PMID 10478842, 12799773, 16359657)
- the compound binds to and results in increased activity of AHR protein (PMID 10769184, 21262252)

Effects on cell and tissue processes:
- the compound inhibits the reaction [[Testosterone co-treated with LEP protein] results in increased cell population proliferation], in MCF-7 Cells (PMID 28571770)
- the compound inhibits the reaction [LEP protein results in increased estrogen biosynthetic process], in MCF-7 Cells (PMID 28571770)

Compound: alpha-naphthoflavone (MeSH C011512)
